Pathway figure: External stimuli (hyperglycemia, inflammation resulting from trauma, infection, or other injury) activate certain cells (e.g., endothelial cells, osteoblasts) to release RANKL
Paper: The RANKL/RANK/OPG Signaling Pathway Mediates Medial Arterial Calcification in Diabetic Charcot Neuroarthropathy. Agbor Ndip, et al. Diabetes. 2011 Aug;60(8):2187-2196. PMC3142088, FIG. 7
Possible Mus musculus genes, matched automatically to the figure's text: smc, Msx2, alp

Caption: External stimuli (hyperglycemia, inflammation resulting from trauma, infection, or other injury) activate certain cells (e.g., endothelial cells, osteoblasts) to release RANKL. When the RANKL/OPG ratio is high as in CN (A), RANKL binds to its receptors (RANK) on VSMCs to activate NF-κB and cause downstream cell signaling cascades, resulting in osteoblastic differentiation and deposition of mineralized matrix leading to MAC. However, when the OPG levels are low or the RANKL/OPG ratio is not elevated (B), OPG acts as a decoy receptor mopping excess RANKL and preventing human VSMCs from undergoing osteoblastic differentiation and mineralization. SMC, smooth muscle cell.
